# bZIP transcription factor complex, BATF3-MAFF
Organism: Homo sapiens
Complex Portal accession: CPX-7103
Also called: BATF3-MAFF transcription factor complex
Assembly: Heterodimer

Transcription factor complex which binds to a specific DNA consensus sequence to regulate transcription. The DNA recognition sequence depends on the composition of the bZIP dimer with the complex either binding to the preferred region of one of the partners or to a novel bZIP cognate site.

Properties: Dimerization is mediated by the basic leucine-zipper (bZIP) 60-80 amino acid domain, consisting of a highly conserved DNA binding basic region and a more diversified leucine zipper dimerization region. The latter domain adopts an alpha helical structure where leucine, or leucine-like, side chains line up on the same side of the helix and interact with the alpha helix of the leucine zipper of the other family member to enable dimer formation. DNA binding specificity appears to be linked to low-affinity binding sites which guide transcription factors to their cognate target sites.

Gene Ontology: DNA-binding transcription factor activity, RNA polymerase II-specific (GO:0000981); RNA polymerase II transcription regulator complex (GO:0090575); regulation of transcription by RNA polymerase II (GO:0006357); nucleus (GO:0005634); RNA polymerase II transcription regulatory region sequence-specific DNA binding (GO:0000977)

Components:
BATF3 (Basic leucine zipper transcriptional factor ATF-like 3, UniProt Q9NR55), 1 copy
MAFF (Transcription factor MafF, UniProt Q9ULX9), 1 copy

Evidence: physical interaction evidence used in manual assertion (ECO:0000353); intact:EBI-26589658
References: PMID 28186491, PMID 23661758